Left side:
- docosanoyl-CoA [docosanoyl-CoA(4−)]: CHEBI:65059; formula C43H74N7O17P3S, charge -4; SMILES CCCCCCCCCCCCCCCCCCCCCC(=O)SCCNC(=O)CCNC(=O)[C@H](O)C(C)(C)COP(=O)([O-])OP(=O)([O-])OC[C@H]1O[C@@H](n2cnc3c(N)ncnc32)[C@H](O)[C@@H]1OP(=O)([O-])[O-]
- oxidized [electron-transfer flavoprotein]: GENERIC:10685; reactive part FAD (CHEBI:57692)
- H(+) [hydron]: CHEBI:15378; formula H, charge 1; SMILES [H+]
Right side:
- (2E)-docosenoyl-CoA [trans-2-docosenoyl-CoA(4−)]: CHEBI:74692; formula C43H72N7O17P3S, charge -4; SMILES CCCCCCCCCCCCCCCCCCC/C=C/C(=O)SCCNC(=O)CCNC(=O)[C@H](O)C(C)(C)COP(=O)([O-])OP(=O)([O-])OC[C@H]1O[C@@H](n2cnc3c(N)ncnc32)[C@H](O)[C@@H]1OP(=O)([O-])[O-]
- reduced [electron-transfer flavoprotein]: GENERIC:10686; reactive part FADH2 (CHEBI:58307)
Reaction SMILES (left to right): CCCCCCCCCCCCCCCCCCCCCC(=O)SCCNC(=O)CCNC(=O)[C@H](O)C(C)(C)COP(=O)([O-])OP(=O)([O-])OC[C@H]1O[C@@H](N2C=NC3=C2N=CN=C3N)[C@H](O)[C@@H]1OP(=O)([O-])[O-].CC1=CC2=C(C=C1C)N(C[C@H](O)[C@H](O)[C@H](O)COP(=O)([O-])OP(=O)([O-])OC[C@H]1O[C@@H](N3C=NC4=C3N=CN=C4N)[C@H](O)[C@@H]1O)C1=NC(=O)[N-]C(=O)C1=N2.[H+]>>CCCCCCCCCCCCCCCCCCC/C=C/C(=O)SCCNC(=O)CCNC(=O)[C@H](O)C(C)(C)COP(=O)([O-])OP(=O)([O-])OC[C@H]1O[C@@H](N2C=NC3=C2N=CN=C3N)[C@H](O)[C@@H]1OP(=O)([O-])[O-].CC1=CC2=C(C=C1C)N(C[C@H](O)[C@H](O)[C@H](O)COP(=O)([O-])OP(=O)([O-])OC[C@H]1O[C@@H](N3C=NC4=C3N=CN=C4N)[C@H](O)[C@@H]1O)C1=C(N2)C(=O)NC(=O)N1
Status: approved, chemically balanced.

Enzymes curated in Swiss-Prot (10 proteins, 6 organisms):
- Homo sapiens (Human): ACADL, Long-chain specific acyl-CoA dehydrogenase, mitochondrial (P28330; physiological direction left-to-right; experimental; PMID:21237683); ACADVL, Very long-chain acyl-CoA dehydrogenase, mitochondrial (P49748; physiological direction left-to-right; experimental; PMID:21237683)
- Rattus norvegicus (Rat): Acadl, Long-chain specific acyl-CoA dehydrogenase, mitochondrial (P15650; physiological direction left-to-right; by similarity); Acadvl, Very long-chain specific acyl-CoA dehydrogenase, mitochondrial (P45953; physiological direction left-to-right; experimental; PMID:1730632)
- Bos taurus (Bovine): ACADVL, Very long-chain specific acyl-CoA dehydrogenase, mitochondrial (P48818; physiological direction left-to-right; by similarity)
- Macaca fascicularis (Crab-eating macaque) (Cynomolgus monkey): ACADL, Long-chain specific acyl-CoA dehydrogenase, mitochondrial (Q60HI0; physiological direction left-to-right; by similarity); ACADVL, Very long-chain specific acyl-CoA dehydrogenase, mitochondrial (Q8HXY7; physiological direction left-to-right; by similarity)
- Mus musculus (Mouse): Acadvl, Very long-chain specific acyl-CoA dehydrogenase, mitochondrial (P50544; physiological direction left-to-right; by similarity); Acadl, Long-chain specific acyl-CoA dehydrogenase, mitochondrial (P51174; physiological direction left-to-right; by similarity)
- Sus scrofa (Pig): ACADL, Long-chain specific acyl-CoA dehydrogenase, mitochondrial (P79274; physiological direction left-to-right; by similarity)

Literature: PMID:21237683

These participants make up RHEA:47228: docosanoyl-CoA + oxidized [electron-transfer flavoprotein] + H(+) = (2E)-docosenoyl-CoA + reduced [electron-transfer flavoprotein]
Gene Ontology function: GO:0004466 long-chain fatty acyl-CoA dehydrogenase activity
Specific form of: a long-chain 2,3-saturated fatty acyl-CoA + oxidized [electron-transfer flavoprotein] + H(+) = a long-chain (2E)-enoyl-CoA + reduced [electron-transfer flavoprotein] (RHEA:17721)
